Curated chemical-gene interactions, Comparative Toxicogenomics Database
Organism: Mus musculus

The compound results in increased expression of mRNA:
- Cyp1a1 (PMID 1497680)

Interactions in context:
- the compound results in increased expression of and results in increased activity of CYP1A1 protein (PMID 8190110, 9496914)
- Nocodazole inhibits the reaction [the compound results in increased expression of and results in increased activity of CYP1A1 protein] (PMID 8190110)
- Nocodazole inhibits the reaction [the compound results in increased expression of CYP1A1 mRNA] (PMID 8190110)
- Tetradecanoylphorbol Acetate inhibits the reaction [the compound results in increased expression of CYP1A1 mRNA] (PMID 1497680)

Compound: benzotriphenylene (MeSH C006710)
